# TCEA3
Organism: Homo sapiens
Identifier: O75764
Protein name: Transcription elongation factor A protein 3

Regulation collected from pathway and interaction resources:
AR (Androgen receptor) regulates transcription of TCEA3 [HTRIdb; PMID 20610535]
ESR2 (Estrogen receptor beta) regulates transcription of TCEA3 [PAZAR; PMID 21235772]

Intercellular roles and location: intracellular